Relations of Homo sapiens KIAA0753 in Comparative Toxicogenomics Database, through Pathway Commons
Gene-to-gene relations here were derived automatically, often by joining two papers through a shared chemical. They need not mean that one gene acts on the other.

KIAA0753 has its expression controlled by ESR2 [PMID 20884965].
KIAA0753 is affected by FR900359 [PMID 37730182]; N(alpha)-methyl-L-tryptophan [PMID 31054353]; Resveratrol [PMID 23557933]; acrolein [PMID 32699268]; aflatoxin B1 [PMID 21641981]; alpha-pinene [PMID 32699268]; antimycin A [PMID 33512557]; aristolochic acid A [PMID 33212167]; atrazine [PMID 22378314]; bisphenol A [PMID 31601247]; caffeine [PMID 35688186]; fulvestrant [PMID 31601247]; gallic acid [PMID 34408198]; genistein [PMID 20884965]; ozone [PMID 32699268]; paracetamol [PMID 22230336]; picoxystrobin [PMID 33512557]; quercetin [PMID 21632981]; rotenone [PMID 33512557]; sodium arsenite [PMID 29319823]; valproic acid [PMID 25979313, 29154799]; volatile organic compound [PMID 32699268].